# Pyridoxal 5'-phosphate synthase subunit PdxT (gene PDXT, UniProt A0Q5I2, HMDBP13271); also called Pdx2, Pyridoxal 5'-phosphate synthase glutaminase subunit

Organism: Francisella tularensis subsp. novicida U112
EC: 4.3.3.6, 3.5.1.2
Specific function: Catalyzes the hydrolysis of glutamine to glutamate and ammonia as part of the biosynthesis of pyridoxal 5'-phosphate. The resulting ammonia molecule is channeled to the active site of PdxS.
Domains: SNO (PF01174)

## Pathways
Biosynthesis of cofactors (map01240); pyridoxal 5'-phosphate biosynthesis; Vitamin B6 metabolism (map00750)

## Gene Ontology
Biological process: glutamine catabolic process; pyridoxal phosphate biosynthetic process
Molecular function: pyridoxal 5'-phosphate synthase (glutamine hydrolysing) activity; glutaminase activity

## References
PMID 17550600